4-Hydroxyphthalate
KEGG compound C06680

Properties:
Formula: C8H6O5
Exact mass: 182.0215
Mol weight: 182.13

Reactions:
4-Hydroxyphthalate <=> 3-Hydroxybenzoate + CO2 (R05375, EC 4.1.1.55)

Pathways:
Polycyclic aromatic hydrocarbon degradation (map00624)
Microbial metabolism in diverse environments (map01120)

Cross-references:
CAS: 610-35-5
PubChem: 8905
ChEBI: 27600
PDB-CCD: GJS[PDBj]
J-GLOBAL: J27.657J
